Translation elongation factor 1, eEF1B complex
Organism: Homo sapiens
Complex Portal accession: CPX-26568
Also called: Eukaryotic elongation factor 1 complex; Elongation Factor eEF1B complex; Nucleotide exchange factor, GEF complex; eEF1B complex
Assembly: Heterotrimer

Plays a key role in protein biosynthesis through the delivery of aminoacylated-tRNA (aa-tRNA) to а corresponding codon of the mRNA-programmed ribosome. The eEF1 family of translation elongation factors is comprised of the two variants of eEF1A (EEF1A1 and EEF1A2 (Q05639)), and the eEF1B complex (this complex). EEF1A1 (CPX-26572) and EEF1A2 (CPX-26573) transfer aa-tRNA from aa-tRNA synthetase to the ribosome, and then a deacylated tRNA back to aa-tRNA synthetase. EEF1B2 and EEF1D stimulate the exchange of GDP bound to eEF1A to GTP.

Properties: Complex components interact via their N-termini. The C-terminal domains of EEF1B2 and EEF1D carry out nucleotide exchange activity. One molecule of this complex successfully binds six molecules of EEF1A2 forming a super-complex called eEF1H (heavy complex). EEF1G is thought to anchor the complex to other cellular components. EEF1B2 stimulates the exchange of GDP for GTP by displacing GDP from the nucleotide binding pocket in the eEF1A complex, allowing eEF1A1-GTP to bind another molecule of aa-tRNA to continue the elongation cycle.

Gene Ontology: eukaryotic translation elongation factor 1 complex (GO:0005853); translational elongation (GO:0006414); translation elongation factor activity (GO:0003746)

Components:
- EEF1B2 (Elongation factor 1-beta, UniProt P24534), 1 copy
- EEF1G (Elongation factor 1-gamma, UniProt P26641), 1 copy
- EEF1D (Elongation factor 1-delta, UniProt P29692-1), 1 copy

Reactome: R-HSA-156917, R-HSA-156920
PDB structures: 5JPO, 5DQS
Evidence: biological system reconstruction evidence based on inference from background scientific knowledge used in manual assertion (ECO:0005547)
References: PMID 1886777, PMID 37082266, PMID 23699257